A KEGG ortholog group

[Functional classification]
KEGG Orthology (KO) > Not Included in Pathway or Brite > Unclassified: metabolism > Enzymes with EC numbers
Enzymes > 2. Transferases > 2.7  Transferring phosphorus-containing groups > 2.7.7  Nucleotidyltransferases > 2.7.7.85  this ortholog

This ortholog is diadenylate cyclase.
KEGG ortholog K07067
Symbol: disA
EC: 2.7.7.85

[Genes in model organisms]
Bacillus subtilis subsp. subtilis 168: yacK
Mycobacterium tuberculosis H37Rv: Rv3586

[Cross-references]
COG: COG1623

[References]
Bejerano-Sagie M et al. A checkpoint protein that scans the chromosome for damage at the start of sporulation in Bacillus subtilis. Cell 125:679-90 (2006) doi:10.1016/j.cell.2006.03.039
Witte G et al. Structural biochemistry of a bacterial checkpoint protein reveals diadenylate cyclase activity regulated by DNA recombination intermediates. Mol Cell 30:167-78 (2008) doi:10.1016/j.molcel.2008.02.020
